# AMN+CUBN
Organism: Homo sapiens

Ligands in cell-cell communication lists:
APOA1 (Apolipoprotein A-I): listed by CellChatDB v2, CellPhoneDB v5, OmniPath ligrecextra; ApoA signalling; cell-cell contact; Signaling by Apolipoprotein; ligand-receptor